Arachidonate metabolism in Mesocricetus auratus (Golden hamster)

Class: Lipid metabolism

Member: Cytochrome P450 1A2, gene CYP1A2, UniProt P24453, EC 1.14.14.1, 4.2.1.152
  an organic molecule + reduced [NADPH--hemoprotein reductase] + O2 => an alcohol + oxidized [NADPH--hemoprotein reductase] + H2O + H(+) [RHEA:17149]
  17beta-estradiol + reduced [NADPH--hemoprotein reductase] + O2 => 2-hydroxy-17beta-estradiol + oxidized [NADPH--hemoprotein reductase] + H2O + H(+) [RHEA:47212]
  17beta-estradiol + reduced [NADPH--hemoprotein reductase] + O2 => 4-hydroxy-17beta-estradiol + oxidized [NADPH--hemoprotein reductase] + H2O + H(+) [RHEA:47280]
  estrone + reduced [NADPH--hemoprotein reductase] + O2 => 2-hydroxyestrone + oxidized [NADPH--hemoprotein reductase] + H2O + H(+) [RHEA:47208]
  estrone + reduced [NADPH--hemoprotein reductase] + O2 => 4-hydroxyestrone + oxidized [NADPH--hemoprotein reductase] + H2O + H(+) [RHEA:47292]
  cholesterol + reduced [NADPH--hemoprotein reductase] + O2 => 25-hydroxycholesterol + oxidized [NADPH--hemoprotein reductase] + H2O + H(+) [RHEA:50256]
  all-trans-retinol + reduced [NADPH--hemoprotein reductase] + O2 => all-trans-retinal + oxidized [NADPH--hemoprotein reductase] + 2 H2O + H(+) [RHEA:42092]
  all-trans-retinal + reduced [NADPH--hemoprotein reductase] + O2 => all-trans-retinoate + oxidized [NADPH--hemoprotein reductase] + H2O + 2 H(+) [RHEA:42088]
  (5Z,8Z,11Z,14Z)-eicosatetraenoate + reduced [NADPH--hemoprotein reductase] + O2 => (14R,15S)-epoxy-(5Z,8Z,11Z)-eicosatrienoate + oxidized [NADPH--hemoprotein reductase] + H2O + H(+) [RHEA:49860]
  (5Z,8Z,11Z,14Z)-eicosatetraenoate + reduced [NADPH--hemoprotein reductase] + O2 => (14S,15R)-epoxy-(5Z,8Z,11Z)-eicosatrienoate + oxidized [NADPH--hemoprotein reductase] + H2O + H(+) [RHEA:49856]
  (5Z,8Z,11Z,14Z,17Z)-eicosapentaenoate + reduced [NADPH--hemoprotein reductase] + O2 => (17R,18S)-epoxy-(5Z,8Z,11Z,14Z)-eicosatetraenoate + oxidized [NADPH--hemoprotein reductase] + H2O + H(+) [RHEA:39779]
  (4Z,7Z,10Z,13Z,16Z,19Z)-docosahexaenoate + reduced [NADPH--hemoprotein reductase] + O2 => (19R,20S)-epoxy-(4Z,7Z,10Z,13Z,16Z)-docosapentaenoate + oxidized [NADPH--hemoprotein reductase] + H2O + H(+) [RHEA:52120]
  (5S)-hydroperoxy-(6E,8Z,11Z,14Z)-eicosatetraenoate => 5-oxo-(6E,8Z,11Z,14Z)-eicosatetraenoate + H2O [RHEA:48632]
  (12S)-hydroperoxy-(5Z,8Z,10E,14Z)-eicosatetraenoate => 12-oxo-(5Z,8Z,10E,14Z)-eicosatetraenoate + H2O [RHEA:37947]
  (15S)-hydroperoxy-(5Z,8Z,11Z,13E)-eicosatetraenoate => 15-oxo-(5Z,8Z,11Z,13E)-eicosatetraenoate + H2O [RHEA:48636]
  (13S)-hydroperoxy-(9Z,11E)-octadecadienoate => 13-oxo-(9Z,11E)-octadecadienoate + H2O [RHEA:48716]
  (5Z,8Z,11Z,14Z)-eicosatetraenoate + reduced [NADPH--hemoprotein reductase] + O2 => 13-hydroxy-(5Z,8Z,11Z,14Z)-eicosatetraenoate + oxidized [NADPH--hemoprotein reductase] + H2O + H(+) [RHEA:52292]
  (5Z,8Z,11Z,14Z)-eicosatetraenoate + reduced [NADPH--hemoprotein reductase] + O2 => 19-hydroxy-(5Z,8Z,11Z,14Z)-eicosatetraenoate + oxidized [NADPH--hemoprotein reductase] + H2O + H(+) [RHEA:39759]
  (9Z,12Z)-octadecadienoate + reduced [NADPH--hemoprotein reductase] + O2 => 11-hydroxy-(9Z,12Z)-octadecadienoate + oxidized [NADPH--hemoprotein reductase] + H2O + H(+) [RHEA:52284]
  Cofactors: heme
  Location: Endoplasmic reticulum membrane; Peripheral membrane protein. Microsome membrane; Peripheral membrane protein
  Evidence for the pathway: by similarity
